References for The Putative Essential Component of the MusEFGKI ABC Transporter, MusI (MusI) Family (TC 9.B.28)

Henrich, A., N. Kuhlmann, A.W. Eck, R. Krämer, and G.M. Seibold. (2013). Maltose uptake by the novel ABC transport system MusEFGK2I causes increased expression of ptsG in Corynebacterium glutamicum. J. Bacteriol. 195: 2573-2584.